Category: Colorectal tumors
Organism: Homo sapiens
Source: UniProt tissue, tissue

Members (3):
BCAS1, PDPN, RAC1